Organism: Homo sapiens

Regulation collected from pathway and interaction resources:
AURKB (Aurora kinase B) acts on [this gene product] [HINT, HPRD, HPRD-phos, IntAct, Lit-BM-17, PhosphoSite, SPIKE, dbPTM; PMID 16179162, 20058876, 21988832, 17145710, 19690332]
ESR1 (Estrogen receptor) regulates transcription of [this gene product] [HTRIdb; PMID 18414489]
MYC (Myc proto-oncogene protein) regulates transcription of [this gene product] [HTRIdb; PMID 18414489]
Phosphorylation at Ser253 by AURKB [HPRD, PhosphoSite; PMID 16179162, 20058876]
Phosphorylation at Ser312 by AURKB [HPRD, PhosphoSite; PMID 16179162]
Phosphorylation at Ser320 by AURKB [HPRD, PhosphoSite; PMID 16179162]
Binding partners, no direction known: [this gene product] [HINT, HPRD, IntAct; PMID 33639214, 16189514, 25416956, 32296183]; SEPTIN11 [HINT, IntAct; PMID 33961781, 32296183]; SEPTIN12 [BioGRID, IntAct; PMID 31515488, 25416956, 32296183]; SEPTIN3 [HINT, IntAct; PMID 33961781, 32296183]; SEPTIN5 [HINT, IntAct, Lit-BM-17; PMID 33961781, 24722188, 25416956, 32296183, 26186194]; SEPTIN6 [HINT, HPRD, IntAct, SPIKE; PMID 33961781, 16189514, 25416956, 32296183]; TOLLIP [HPRD, SPIKE; PMID 16189514, 16713569]

Intercellular roles and location: intracellular
NetPath pathways: Thymic stromal lymphopoietin (TSLP)

Target: SEPTIN1
Identifier: Q8WYJ6
Protein name: Septin-1